Regulon: L10_leader regulon
Species: Streptococcus equi subsp. zooepidemicus MGCS10565
Database: RegPrecise 3
Biological process: Ribosome biogenesis
Regulator family: RF00557
Regulog: L10_leader - Streptococcaceae
Regulator type: RNA regulatory element
Size: 2 genes in 1 operons
Method: comparative genomics reconstruction; positions are relative to the first gene's start codon

Regulated operons:
Operon rplJ-rplL
  Element: TGGTTTTAAATAAAA... at -165 (score 78.9)
  rplJ (Sez_1205): LSU ribosomal protein L10p (P0)
  rplL (Sez_1204): LSU ribosomal protein L7/L12 (P1/P2)
